A KEGG ortholog group

This ortholog is non-structural maintenance of chromosome element 5.
KEGG ortholog K28409
Symbol: NSE5
